Pathway: L-histidine biosynthesis
Organism: Acidothermus cellulolyticus (strain ATCC 43068 / DSM 8971 / 11B)

Class: Amino-acid biosynthesis

Sub-pathway: L-histidine from 5-phospho-alpha-D-ribose 1-diphosphate
Step 3 of 9: Phosphoribosyl-AMP cyclohydrolase, gene hisI (Acel_1070), UniProt A0LTT2, EC 3.5.4.19
  1-(5-phospho-beta-D-ribosyl)-5'-AMP + H2O = 1-(5-phospho-beta-D-ribosyl)-5-[(5-phospho-beta-D-ribosylamino)methylideneamino]imidazole-4-carboxamide [RHEA:20049]
  Cofactors: Mg(2+), Zn(2+)
  Location: Cytoplasm
  Function: Catalyzes the hydrolysis of the adenine ring of phosphoribosyl-AMP.
  Evidence for the pathway: by sequence model
Step 4 of 9: 1-(5-phosphoribosyl)-5-[(5-phosphoribosylamino)methylideneamino] imidazole-4-carboxamide isomerase, gene hisA (Acel_1062), UniProt A0LTS5, EC 5.3.1.16
  1-(5-phospho-beta-D-ribosyl)-5-[(5-phospho-beta-D-ribosylamino)methylideneamino]imidazole-4-carboxamide = 5-[(5-phospho-1-deoxy-D-ribulos-1-ylimino)methylamino]-1-(5-phospho-beta-D-ribosyl)imidazole-4-carboxamide [RHEA:15469]
  Location: Cytoplasm
  Evidence for the pathway: by sequence model
Step 6 of 9: Imidazoleglycerol-phosphate dehydratase, gene hisB (Acel_1060), UniProt A0LTS3, EC 4.2.1.19
  D-erythro-1-(imidazol-4-yl)glycerol 3-phosphate = 3-(imidazol-4-yl)-2-oxopropyl phosphate + H2O [RHEA:11040]
  Location: Cytoplasm
  Evidence for the pathway: by sequence model
